Organism: Xanthomonas campestris pv. campestris (strain ATCC 33913 / DSM 3586 / NCPPB 528 / LMG 568 / P 25)

Sub-pathway: UMP from uracil
Step 1 of 1: Uracil phosphoribosyltransferase, gene upp (XCC2386), UniProt Q9RBJ3, EC 2.4.2.9
  UMP + diphosphate = 5-phospho-alpha-D-ribose 1-diphosphate + uracil [RHEA:13017]
  Cofactors: Mg(2+)
  Regulation: Allosterically activated by GTP.
  Function: Catalyzes the conversion of uracil and 5-phospho-alpha-D-ribose 1-diphosphate (PRPP) to UMP and diphosphate.
  Evidence for the pathway: by sequence model

Pathway: UMP biosynthesis via salvage pathway (pyrimidine metabolism) in Xanthomonas campestris pv. campestris (strain ATCC 33913 / DSM 3586 / NCPPB 528 / LMG 568 / P 25).
